mitochondrial ornithine carrier protein
KEGG ortholog K15114
Symbol: ORT1

## Functional classification
  KEGG Orthology (KO) > Brite Hierarchies > Protein families: signaling and cellular processes > Transporters
  Transporters > Solute carrier family (SLC) > SLC25: Mitochondrial carrier

## Genes in model organisms
  Saccharomyces cerevisiae (budding yeast): ORT1

## Cross-references
  GO: 0000064
  TC: 2.A.29.9

## References
  Palmieri L et al. Identification of the yeast ARG-11 gene as a mitochondrial ornithine carrier involved in arginine biosynthesis. FEBS Lett 410:447-51 (1997) PMID:9237680
